# CyclinD3-CDK4-CDK6 complex

Organism: Homo sapiens

## Subunits
G1/S-specific cyclin-D3 (CCND3, UniProt P30281). Regulatory component of the cyclin D3-CDK4 (DC) complex that phosphorylates and inhibits members of the retinoblastoma (RB) protein family including RB1 and regulates the cell-cycle during G(1)/S transition. Phosphorylation of RB1 allows dissociation of the transcription factor E2F from the RB/E2F complex and the subsequent transcription of E2F target genes which are responsible for the progression through the G(1) phase. Hypophosphorylates RB1 in early G(1) phase. Cyclin D-CDK4 complexes are major integrators of various mitogenenic and antimitogenic signals. Also substrate for SMAD3, phosphorylating SMAD3 in a cell-cycle-dependent manner and repressing its transcriptional activity. Component of the ternary complex, cyclin D3/CDK4/CDKN1B, required for nuclear translocation and activity of the cyclin D-CDK4 complex.
Cyclin-dependent kinase 4 (CDK4, UniProt P11802), EC 2.7.11.22. Ser/Thr-kinase component of cyclin D-CDK4 (DC) complexes that phosphorylate and inhibit members of the retinoblastoma (RB) protein family including RB1 and regulate the cell-cycle during G(1)/S transition. Phosphorylation of RB1 allows dissociation of the transcription factor E2F from the RB/E2F complexes and the subsequent transcription of E2F target genes which are responsible for the progression through the G(1) phase. Hypophosphorylates RB1 in early G(1) phase. Cyclin D-CDK4 complexes are major integrators of various mitogenenic and antimitogenic signals. Also phosphorylates SMAD3 in a cell-cycle-dependent manner and represses its transcriptional activity. Component of the ternary complex, cyclin D/CDK4/CDKN1B, required for nuclear translocation and activity of the cyclin D-CDK4 complex.
Cyclin-dependent kinase 6 (CDK6, UniProt Q00534), EC 2.7.11.22. Serine/threonine-protein kinase involved in the control of the cell cycle and differentiation; promotes G1/S transition. Phosphorylates pRB/RB1 and NPM1. Interacts with D-type G1 cyclins during interphase at G1 to form a pRB/RB1 kinase and controls the entrance into the cell cycle. Involved in initiation and maintenance of cell cycle exit during cell differentiation; prevents cell proliferation and regulates negatively cell differentiation, but is required for the proliferation of specific cell types (e.g. erythroid and hematopoietic cells). Essential for cell proliferation within the dentate gyrus of the hippocampus and the subventricular zone of the lateral ventricles. Required during thymocyte development. Promotes the production of newborn neurons, probably by modulating G1 length. Promotes, at least in astrocytes, changes in patterns of gene expression, changes in the actin cytoskeleton including loss of stress fibers, and enhanced motility during cell differentiation. Prevents myeloid differentiation by interfering with RUNX1 and reducing its transcription transactivation activity, but promotes proliferation of normal myeloid progenitors. Delays senescence. Promotes the proliferation of beta-cells in pancreatic islets of Langerhans. May play a role in the centrosome organization during the cell cycle phases (PubMed:23918663).